ERBB4-ERBB4 signaling pathway 6 (Mouse)
Organism: Mus musculus
Type: Gene Ontology causal activity model
Sourced from: R-HSA-1236394
Gene products: Erbb4, Nrg4

Steps, upstream to downstream:
1. receptor ligand activity, enabled by Nrg4 [physical interaction, sequence orthology: PMID 12466964, PMID 23033483]
   occurs in: extracellular region [PMID 12466964]
   part of: ERBB4-ERBB4 signaling pathway [PMID 12466964]
   directly positively regulates (+) step 2 (Erbb4 neuregulin receptor activity) [direct assay, physical interaction, sequence orthology: PMID 12466964, PMID 23033483]
2. neuregulin receptor activity, enabled by Erbb4 [direct assay, sequence orthology: PMID 12466964, PMID 23033483]
   occurs in: plasma membrane [PMID 12466964, PMID 23033483]
   part of: ERBB4-ERBB4 signaling pathway [PMID 12466964, PMID 23033483]